Mechanism diagram illustrates the crosstalk between Se-AA metabolism and various cell types in the TME
Seleno-amino Acid Metabolism Reshapes the Tumor Microenvironment: from Cytotoxicity to Immunotherapy. Rui Liang, et al. Int J Biol Sci. 2024;20(7). PMC11077380, F2

The mechanism diagram illustrates the crosstalk between Se-AA metabolism and various cell types in the TME. A) The multiple action of Se-AAs on tumor cell-related pathways. B) The functions of Se-AAs in programming macrophage immune responses. C) Se-AAs promote T-cell proliferation, differentiation, and cytotoxicity. D) Se-AAs boost the antitumor activities of NK cells

Text mining of the figure suggests these Homo sapiens genes: GPX1, GPX3, FAS, HLA-E
